Possible Homo sapiens genes, matched automatically to the figure's text: WNT1, WNT2, WNT2B, WNT3, WNT3A, WNT4, WNT6, WNT7A, WNT7B, WNT8A, WNT8B, WNT9A, WNT9B, WNT10A, WNT10B, WNT11, WNT16, WNT5A, WNT5B, RPSA, LRP1, PTPRA, MVP, FZD1, FZD10, FZD2, FZD3, FZD4, FZD5, FZD6, FZD7, FZD8, FZD9, CTNNB1, KRT10, CSNK1A1, GSK3A, GSK3B, AXIN1, AXIN2, APC, PROC, HNF4A, FLNB, USO1, NXF1, SEC14L2, TAP1, TAP2, ABCB9

Caption: CK1 in the Wnt signalling pathway. Several CK1 isoforms act within this pathway with opposing roles. CK1α (magenta) promotes degradation of β-catenin (pale blue) by phosphorylating at S45 in the absence of Wnt. Created with BioRender.com
Paper: Casein Kinase 1α—A Target for Prostate Cancer Therapy?. Emma Lishman-Walker, et al. Cancers (Basel). 2024 Jul;16(13). PMC11240421, F8
Pathway figure: CK1 in the Wnt signalling pathway
